Ortholog: trimethyltridecatetraene/dimethylnonatriene synthase
KEGG ortholog K17961
Symbol: CYP82G1
EC: 1.14.14.58, 1.14.14.59

[Reactions catalysed]
(E,E)-Geranyllinalool + [Reduced NADPH---hemoprotein reductase] + Oxygen <=> (E,E)-4,8,12-Trimethyltrideca-1,3,7,11-tetraene + But-3-en-2-one + [Oxidized NADPH---hemoprotein reductase] + 2 H2O (R10562)

[Pathways]
Diterpenoid biosynthesis (map00904)
Biosynthesis of secondary metabolites (map01110)

[Functional classification]
KEGG Orthology (KO) > Brite Hierarchies > Protein families: metabolism > Cytochrome P450
Enzymes > 1. Oxidoreductases > 1.14  Acting on paired donors, with incorporation or reduction of molecular oxygen > 1.14.14  With reduced flavin or flavoprotein as one donor, and incorporation of one atom of oxygen into the other donor > 1.14.14.58  trimethyltridecatetraene synthase
Enzymes > 1. Oxidoreductases > 1.14  Acting on paired donors, with incorporation or reduction of molecular oxygen > 1.14.14  With reduced flavin or flavoprotein as one donor, and incorporation of one atom of oxygen into the other donor > 1.14.14.59  dimethylnonatriene synthase
Cytochrome P450 > Cytochrome P450, plant type > CYP82 family

[Genes in model organisms]
Arabidopsis thaliana (thale cress): CYP82G1

[Cross-references]
GO: 0097007 0097008

[References]
Lee S et al. Herbivore-induced and floral homoterpene volatiles are biosynthesized by a single P450 enzyme (CYP82G1) in Arabidopsis. Proc Natl Acad Sci U S A 107:21205-10 (2010) doi:10.1073/pnas.1009975107
